SynGO synapse annotation of Tanc1
Organism: Rattus norvegicus
Type: Gene Ontology causal activity model
Rationale: TANC1 was enriched in postsynaptic density fractions. 26/01/2018 Pim - TANC1 interacts and colocalizes with PSD-95. - EM data in Fig.5 is made with a pan-TANC antibody that is not gene paralog specific. This data is excluded from the referenced figures.. Experimental description: Materials and Methods Subcellular and PSD fractions Subcellular fractionations of rat brains were prepared.
Gene products: Tanc1

Annotated activities:
1. activity of Tanc1 [cell fractionation, cell-based assay, direct assay, immunodetection assay, over expression analysis: PMID 21068316]
   occurs in: postsynaptic density, intracellular component (part of glutamatergic synapse (part of hippocampal formation)) [PMID 21068316]